KPNA6 (Homo sapiens): relations recorded in Comparative Toxicogenomics Database
Pathway Commons computed the links between genes from records about chemicals. Many just mean that two genes share a chemical or a treatment in the cited papers.

KPNA6 has its expression controlled by INS [PMID 28628672].
KPNA6 is affected by 2,2',4,4'-Tetrabromodiphenyl ether [PMID 31675489]; 2,4,6-tribromophenol [PMID 31675489]; 2,4-dibromophenyl 2,4,6-tribromophenyl ether [PMID 31675489]; 3,3',5,5'-tetrabromobisphenol A [PMID 31675489]; 3-isobutyl-1-methyl-7H-xanthine [PMID 28628672]; 4,4'-sulfonyldiphenol [PMID 28628672]; Bisphenol B [PMID 34186270]; Selenium [PMID 19244175]; aflatoxin B1 [PMID 27153756, 30157460]; benzo[a]pyrene [PMID 33278487]; benzo[a]pyrene diol epoxide I [PMID 19150397]; bisphenol A [PMID 28628672, 31675489, 34186270]; bisphenol F [PMID 28628672]; caffeine [PMID 35688186]; chloropicrin [PMID 26352163]; cisplatin [PMID 27392435]; clothianidin [PMID 31626844]; copper(II) sulfate [PMID 19549813]; coumarin [PMID 35688186]; cyclosporin A [PMID 27989131]; decabromodiphenyl ether [PMID 31675489]; dexamethasone [PMID 28628672]; indometacin [PMID 28628672]; ivermectin [PMID 32959892]; lead(0) [PMID 19921347].
KPNA6 is affected by valproic acid [PMID 23179753].